MNXR110399: R06621

Reaction: NADH + 2-hydroxycyclohexan-1-one + H(+) = cis-cyclohexane-1,2-diol + NAD(+)
Mass and charge balanced.
Compounds:
- NADH (MNXM10; chebi:57945), C21H27N7O14P2, charge -2, SMILES NC(=O)C1=CN([C@@H]2O[C@H](COP(=O)([O-])OP(=O)([O-])OC[C@H]3O[C@@H](N4C=NC5=C4N=CN=C5N)[C@H](O)[C@@H]3O)[C@@H](O)[C@H]2O)C=CC1
- 2-hydroxycyclohexan-1-one (MNXM1523; chebi:17878), C6H10O2, charge 0, SMILES O=C1CCCCC1O
- H(+) (MNXM1; mnx:PROTON), H, charge 1, SMILES [H+]
- cis-cyclohexane-1,2-diol (MNXM8432; chebi:32329), C6H12O2, charge 0, SMILES O[C@@H]1CCCC[C@@H]1O
- NAD(+) (MNXM8; chebi:57540), C21H26N7O14P2, charge -1, SMILES NC(=O)C1=CC=C[N+]([C@@H]2O[C@H](COP(=O)([O-])OP(=O)([O-])OC[C@H]3O[C@@H](N4C=NC5=C4N=CN=C5N)[C@H](O)[C@@H]3O)[C@@H](O)[C@H]2O)=C1
EC numbers: 1.1.1.174 (cyclohexane-1,2-diol dehydrogenase)

The same reaction in each source database:
- KEGG R06621: cis-1,2-Cyclohexanediol + NAD+ <=> 2-Hydroxycyclohexan-1-one + NADH
- ModelSEED rxn04471 (R06621): NAD + cis-Cyclohexane-1,2-diol = NADH + H+ + 2-Hydroxycyclohexan-1-one
